aldosterone_model (CellML model, repository biosimulations/biosimulations-physiome)

ALDOSTERONE AND ITS FEEDBACK CONTROL FUNCTIONS FOR MODIFICATION OF THE CIRCULATION Two inputs are used for controlling aldosterone secretion, the potassium concentration in the extracellular fluids (CKE) and the effect of angiotensin (ANM) on aldosterone secretion. In turn, multiplier effects for aldosterone control of potassium (AMK) and sodium (AMNA) transport through cell membranes, especially through the kidney tubule membranes are calculated.
Encapsulation grouping component containing all the components in the Aldosterone Model. The inputs and outputs of the Aldosterone Model must be passed by this component.
AL1, AL2, and AL3: Calculation of the partial effect of angiotensin on aldosterone secretion (ANMAL) based on the general angiotensin multiplier (ANM). The sensitivity of this effect is controlled by the sensitivity control variable (ANMALD) in Block AL2.
AL1, AL2, and AL3: Calculation of the partial effect of angiotensin on aldosterone secretion (ANMAL) based on the general angiotensin multiplier (ANM). The sensitivity of this effect is controlled by the sensitivity control variable (ANMALD) in Block AL2.
AL4: Calculation of the driving force of potassium extracellular fluid concentration (CKE) on aldosterone secretion by subtracting the constant 3.3 from CKE.
AL4: Calculation of the driving force of potassium extracellular fluid concentration (CKE) on aldosterone secretion by subtracting the constant 3.3 from CKE.

Component angiotensin_control_of_aldosterone_secretion
  ANMAL = (ANM - 1) * ANMALD + 1
Component osmotic_control_of_aldosterone_secretion
  OSMAL = (CKE - 3.3) / 1
Component aldosterone_secretion
  AMRBSC = ANMAL * 0.909 * OSMAL
  AMRT = (AMRBSC - 1) * AMKMUL + 1
  AMR = {0 if AMRT < 0; otherwise AMRT}
  AMR1 = {ALDKNS if ALDKNS > 0; otherwise AMR + ALDINF}
Component aldosterone_concentration
  values: AMC = AMC_init
  d(AMC)/dtime = (AMR1 - AMC) / AMT
Component general_aldosterone_multiplier
  AM1 = AM1UL - (AM1UL - 1) / ((AM1LL - 1) / (AM1LL - AM1UL) * (AMC - 1) * AMCSNS + 1)
  AM = (AM1 - 1) * ALDMM + 1
Component aldosterone_effect_on_cell_membrane_K_transport
  AMKT = (AM - 1) * AMKM + 1
  AMK = {0.2 if AMKT < 0.2; otherwise AMKT}
Component aldosterone_effect_on_cell_membrane_Na_transport
  AMNAT = (AM - 1) * AMNAM + 1
  AMNA = {AMNALL if AMNAT < AMNALL; AMNAUL if AMNAT > AMNAUL; otherwise AMNAT}